EC 6.2.1.76: malonate-CoA ligase (BRENDA)
MetaCyc pathways: fatty acid biosynthesis initiation (mitochondria); fatty acid biosynthesis initiation (plant mitochondria)

Protein:
- Bradyrhizobium japonicum, Bradyrhizobium japonicum USDA 110, Pisum sativum, Pseudomonas fluorescens [Kim 1991a, Gueguen 2000, Kim 1991b]
- AAE13 (Q8H151); Arabidopsis thaliana [Wang 2014, Guan 2016]
- AAE13 (Q8H151) (ecotype Columbia); Arabidopsis thaliana [Chen 2011]
- Acsf3 (Q3URE1); Mus musculus [Witkowski 2011]
- ACSF3 (Q4G176); Homo sapiens [Bowman 2019, Bowman 2017, Witkowski 2011, Chen 2011]
- matB (Q9ZIP5); Rhizobium leguminosarum [An 1999, An 1998, Jung 2000]
- Q9LAR4; Bradyrhizobium japonicum [Kim 1994]

Natural substrates and products:
- ATP + malonate + CoA -> AMP + diphosphate + malonyl-CoA; Homo sapiens, Arabidopsis thaliana, Bradyrhizobium japonicum, Bradyrhizobium japonicum USDA 110, Rhizobium leguminosarum, Pisum sativum, Mus musculus, Pseudomonas fluorescens [Bowman 2019, Wang 2014, Kim 1991a, Kim 1994, An 1999, Bowman 2017, An 1998, Gueguen 2000, Witkowski 2011, Kim 1991b, Chen 2011, Guan 2016, Jung 2000]

Substrates and products:
- no activity for acetate, propionate and succinate in place of malonate, and for GTP, CTP and AMP in place of ATP; Rhizobium leguminosarum [An 1998]
- ATP + 2-methylmalonate + CoA -> AMP + diphosphate + 2-methyl-malonyl-CoA (activity is 53.6% compared to the activity with malonate); Bradyrhizobium japonicum, Bradyrhizobium japonicum USDA 110 [Kim 1991a]
- ATP + 2-methylmalonate + CoA -> AMP + diphosphate + 2-methylmalonyl-CoA (activity is 20.4% compared to the activity with malonate); Rhizobium leguminosarum [An 1998]
- ATP + 2-methylmalonate + CoA -> AMP + diphosphate + 2-methylmalonyl-CoA (activity with 2-methylmalonate is 12% compared to the activity malonate); Arabidopsis thaliana [Chen 2011]
- ATP + malonate + CoA -> AMP + diphosphate + malonyl-CoA (high substrate specificity on malonate and ATP); Bradyrhizobium japonicum, Bradyrhizobium japonicum USDA 110 [Kim 1991a]
- ATP + malonate + CoA -> AMP + diphosphate + malonyl-CoA (little or no activity against other dicarboxylic or fatty acids); Arabidopsis thaliana [Chen 2011]
- ATP + malonate + CoA -> AMP + diphosphate + malonyl-CoA (no activity with oxalate, succinate, butyrate, octanoate, laurate, palmitate, oleate, or lignocerate); Homo sapiens [Witkowski 2011]
- ATP + malonate + CoA -> AMP + diphosphate + malonyl-CoA (ordered bi uni uni bi ping pong ter ter mechanism); Bradyrhizobium japonicum [Kim 1994]
- ATP + malonate + CoA -> AMP + diphosphate + malonyl-CoA (with activity with acetate, propionate, or succinate in place of malonate, or with GTP or CTP in place of ATP); Rhizobium leguminosarum [An 1999]
- ATP + methylmalonate + CoA -> AMP + diphosphate + methylmalonyl-CoA (70.3% of the activity compared to malonate); Homo sapiens [Witkowski 2011]
- ATP + methylmalonate + CoA -> AMP + diphosphate + methylmalonyl-CoA (the kcat/KM value for methylmalonate is 12.6fold lower than the kcat/Km value for malonate); Rhizobium leguminosarum [An 1999]

Metals and ions:
- Mg2+ (Mn2+ or Mg2+ required, no difference in activity); Bradyrhizobium japonicum [Kim 1991a]
- Mg2+ (required); Homo sapiens, Mus musculus [Witkowski 2011]
- Mn2+ (Mn2+ or Mg2+ required, no difference in activity); Bradyrhizobium japonicum [Kim 1991a]

Inhibitors (-):
- no inhibition: iodoacetamide or p-chloromercuriphenylsulphonate; Bradyrhizobium japonicum [Kim 1991a]
- ADP (competitive); Bradyrhizobium japonicum [Kim 1991a]
- AMP (competitive); Bradyrhizobium japonicum [Kim 1991a]
- diethylpyrocarbonate (2 mM, 7 min, almost complete loss of activity); Bradyrhizobium japonicum [Kim 1991a]
- diethylpyrocarbonate (the enzyme is inactivated by diethylpyrocarbonate with the second-order rate constant of 775/M*min at pH 7.0, 25°C); Pseudomonas fluorescens [Kim 1991b]
- glycerol (when the glycerol content in the assay mixture was 1.24-3.24% (v/v), enzyme activity is highest. Increased or decreased glycerol content gradually decreases activity); Bradyrhizobium japonicum [Kim 1991a]
- pyridoxal-5'-phosphate (3 mM, 15 min, almost complete loss of activity); Bradyrhizobium japonicum [Kim 1991a]
- succinate (non-competitive); Bradyrhizobium japonicum [Kim 1991a]

Ki:
- 0.055 mM for AMP (pH 8.4, 30°C); Bradyrhizobium japonicum [Kim 1991a]
- 0.25 mM for ADP (pH 8.4, 30°C); Bradyrhizobium japonicum [Kim 1991a]
- 47.3 mM for succinate (pH 8.4, 30°C); Bradyrhizobium japonicum [Kim 1991a]

KM:
- 0.0078 mM for CoA (pH 7.0, 30°C, mutant enzyme H206L, cosubstrate: malonate); Rhizobium leguminosarum [An 1999]
- 0.0078 mM for CoA (pH 7.0, 30°C, mutant enzyme K170M, cosubstrate: methylmalonate); Rhizobium leguminosarum [An 1999]
- 0.0081 mM for CoA (pH 7.0, 30°C, wild-type enzyme, cosubstrate: methylmalonate); Rhizobium leguminosarum [An 1999]
- 0.017 mM for CoA (pH 7.0, 30°C, mutant enzyme R168G, cosubstrate: methylmalonate); Rhizobium leguminosarum [An 1999]
- 0.02 mM for ATP (pH 7.0, 30°C, wild-type enzyme, cosubstrate: methylmalonate); Rhizobium leguminosarum [An 1999]
- 0.0267 mM for CoA (pH and temperature not specified in the publication); Rhizobium leguminosarum [An 1998]
- 0.033 mM for ATP (pH 8.4, 30°C); Bradyrhizobium japonicum [Kim 1991a]
- 0.0338 mM for ATP (pH and temperature not specified in the publication); Rhizobium leguminosarum [An 1998]
- 0.0368 mM for malonate (pH 7.1, 37°C); Homo sapiens [Witkowski 2011]
- 0.042 mM for CoA (pH 6.9, 30°C); Bradyrhizobium japonicum [Kim 1994]
- 0.046 mM for CoA (pH 7.0, 30°C, wild-type enzyme, cosubstrate: malonate); Rhizobium leguminosarum [An 1999]
- 0.052 mM for ATP (pH 7.0, 30°C, wild-type enzyme, cosubstrate: malonate); Rhizobium leguminosarum [An 1999]
- 0.054 mM for CoA (pH 7.0, 30°C, mutant enzyme K170M, cosubstrate: malonate); Rhizobium leguminosarum [An 1999]
- 0.058 mM for ATP (pH 7.0, 30°C, mutant enzyme R168G, cosubstrate: methylmalonate); Rhizobium leguminosarum [An 1999]
- 0.059 mM for ATP (pH 7.0, 30°C, mutant enzyme H206L, cosubstrate: malonate); Rhizobium leguminosarum [An 1999]
- 0.061 mM for ATP (pH 6.9, 30°C); Bradyrhizobium japonicum [Kim 1994]
- 0.063 mM for ATP (pH 7.0, 30°C, mutant enzyme R168G, cosubstrate: malonate); Rhizobium leguminosarum [An 1999]
- 0.072 mM for ATP (pH 7.0, 30°C, mutant enzyme K170M, cosubstrate: methylmalonate); Rhizobium leguminosarum [An 1999]
- 0.074 mM for CoA (pH 7.0, 30°C, mutant enzyme R168G/K170M, cosubstrate: malonate); Rhizobium leguminosarum [An 1999]
- 0.076 mM for ATP (pH 7.0, 30°C, mutant enzyme K170M, cosubstrate: malonate); Rhizobium leguminosarum [An 1999]
- 0.087 mM for CoA (pH 8.4, 30°C); Bradyrhizobium japonicum [Kim 1991a]
- 0.106 mM for ATP (pH 7.0, 30°C, mutant enzyme R168G/K170M, cosubstrate: malonate); Rhizobium leguminosarum [An 1999]
- 0.113 mM for malonate (pH and temperature not specified in the publication); Rhizobium leguminosarum [An 1998]
- 0.133 mM for CoA (pH 7.0, 30°C, mutant enzyme R168G, cosubstrate: malonate); Rhizobium leguminosarum [An 1999]
- 0.2 mM for malonate (pH 8.4, 30°C); Bradyrhizobium japonicum [Kim 1991a]
- 0.208 mM for malonate (pH 7.0, 30°C, wild-type enzyme); Rhizobium leguminosarum [An 1999]
- 0.26 mM for malonate (pH 6.9, 30°C); Bradyrhizobium japonicum [Kim 1994]
- 0.373 mM for methylmalonate (pH 7.0, 30°C, wild-type enzyme); Rhizobium leguminosarum [An 1999]
- 0.452 mM for malonate (pH 7.0, 30°C, mutant enzyme R168G); Rhizobium leguminosarum [An 1999]
- 0.529 mM for malonate (pH 7.5, temperature not specified in the publication); Arabidopsis thaliana [Chen 2011]
- 0.66 mM for malonate (pH 7.5, temperature not specified in the publication); Homo sapiens [Chen 2011]
- 2.24 mM for methylmalonate (pH 7.0, 30°C, mutant enzyme R168G); Rhizobium leguminosarum [An 1999]
- 2.6 mM for malonate (pH 7.0, 30°C, mutant enzyme K170M); Rhizobium leguminosarum [An 1999]
- 4.1 mM for methylmalonate (pH 7.0, 30°C, mutant enzyme K170M); Rhizobium leguminosarum [An 1999]
- 5.6 mM for malonate (pH 7.0, 30°C, mutant enzyme R168G/K170M); Rhizobium leguminosarum [An 1999]
- 8.7 mM for malonate (pH 7.0, 30°C, mutant enzyme H206L); Rhizobium leguminosarum [An 1999]

kcat:
- 0.38 s-1 for ATP (pH 7.0, 30°C, mutant enzyme H206L, cosubstrate: malonate); Rhizobium leguminosarum [An 1999]
- 0.413 s-1 for malonate (pH 7.1, 37°C); Homo sapiens [Witkowski 2011]
- 0.53 s-1 for malonate (pH 7.0, 30°C, mutant enzyme H206L); Rhizobium leguminosarum [An 1999]
- 0.55 s-1 for CoA (pH 7.0, 30°C, mutant enzyme H206L, cosubstrate: malonate); Rhizobium leguminosarum [An 1999]
- 0.56 s-1 for CoA (pH 7.0, 30°C, mutant enzyme K170M, cosubstrate: methylmalonate); Rhizobium leguminosarum [An 1999]
- 0.59 s-1 for methylmalonate (pH 7.0, 30°C, mutant enzyme K170M); Rhizobium leguminosarum [An 1999]
- 0.6 s-1 for ATP (pH 7.0, 30°C, mutant enzyme K170M, cosubstrate: methylmalonate); Rhizobium leguminosarum [An 1999]
- 11 s-1 for malonate (pH 7.0, 30°C, mutant enzyme R168G); Rhizobium leguminosarum [An 1999]
- 12 s-1 for ATP (pH 7.0, 30°C, mutant enzyme R168G, cosubstrate: malonate); Rhizobium leguminosarum [An 1999]
- 13 s-1 for CoA (pH 7.0, 30°C, mutant enzyme R168G, cosubstrate: malonate); Rhizobium leguminosarum [An 1999]
- 19 s-1 for malonate (pH 7.0, 30°C, wild-type enzyme); Rhizobium leguminosarum [An 1999]
- 2.7 s-1 for ATP (pH 7.0, 30°C, wild-type enzyme, cosubstrate: methylmalonate); Rhizobium leguminosarum [An 1999]
- 2.7 s-1 for methylmalonate (pH 7.0, 30°C, wild-type enzyme); Rhizobium leguminosarum [An 1999]
- 2.9 s-1 for ATP (pH 7.0, 30°C, mutant enzyme R168G/K170M, cosubstrate: malonate); Rhizobium leguminosarum [An 1999]
- 20 s-1 for ATP (pH 7.0, 30°C, wild-type enzyme, cosubstrate: malonate); Rhizobium leguminosarum [An 1999]
- 21 s-1 for CoA (pH 7.0, 30°C, wild-type enzyme, cosubstrate: malonate); Rhizobium leguminosarum [An 1999]
- 3 s-1 for ATP (pH 7.0, 30°C, mutant enzyme R168G, cosubstrate: methylmalonate); Rhizobium leguminosarum [An 1999]
- 3 s-1 for methylmalonate (pH 7.0, 30°C, mutant enzyme R168G); Rhizobium leguminosarum [An 1999]
- 3.1 s-1 for CoA (pH 7.0, 30°C, mutant enzyme R168G, cosubstrate: methylmalonate); Rhizobium leguminosarum [An 1999]
- 3.2 s-1 for CoA (pH 7.0, 30°C, mutant enzyme R168G/K170M, cosubstrate: malonate); Rhizobium leguminosarum [An 1999]
- 3.3 s-1 for CoA (pH 7.0, 30°C, wild-type enzyme, cosubstrate: methylmalonate); Rhizobium leguminosarum [An 1999]
- 3.8 s-1 for malonate (pH 7.0, 30°C, mutant enzyme R168G/K170M); Rhizobium leguminosarum [An 1999]
- 9 s-1 for ATP (pH 7.0, 30°C, mutant enzyme K170M, cosubstrate: malonate); Rhizobium leguminosarum [An 1999]
- 9 s-1 for malonate (pH 7.0, 30°C, mutant enzyme K170M); Rhizobium leguminosarum [An 1999]
- 9.2 s-1 for CoA (pH 7.0, 30°C, mutant enzyme K170M, cosubstrate: malonate); Rhizobium leguminosarum [An 1999]

kcat/KM:
- 0.11 mM-1 s-1 for malonate (pH 7.0, 30°C, mutant enzyme H206L); Rhizobium leguminosarum [An 1999]
- 0.14 mM-1 s-1 for methylmalonate (pH 7.0, 30°C, mutant enzyme K170M); Rhizobium leguminosarum [An 1999]
- 0.68 mM-1 s-1 for malonate (pH 7.0, 30°C, mutant enzyme R168G/K170M); Rhizobium leguminosarum [An 1999]
- 1.3 mM-1 s-1 for methylmalonate (pH 7.0, 30°C, mutant enzyme R168G); Rhizobium leguminosarum [An 1999]
- 118 mM-1 s-1 for ATP (pH 7.0, 30°C, mutant enzyme K170M, cosubstrate: malonate); Rhizobium leguminosarum [An 1999]
- 135 mM-1 s-1 for ATP (pH 7.0, 30°C, wild-type enzyme, cosubstrate: methylmalonate); Rhizobium leguminosarum [An 1999]
- 170 mM-1 s-1 for CoA (pH 7.0, 30°C, mutant enzyme K170M, cosubstrate: malonate); Rhizobium leguminosarum [An 1999]
- 182 mM-1 s-1 for CoA (pH 7.0, 30°C, mutant enzyme R168G, cosubstrate: methylmalonate); Rhizobium leguminosarum [An 1999]
- 190 mM-1 s-1 for ATP (pH 7.0, 30°C, mutant enzyme R168G, cosubstrate: malonate); Rhizobium leguminosarum [An 1999]
- 24 mM-1 s-1 for malonate (pH 7.0, 30°C, mutant enzyme R168G); Rhizobium leguminosarum [An 1999]
- 27 mM-1 s-1 for ATP (pH 7.0, 30°C, mutant enzyme R168G/K170M, cosubstrate: malonate); Rhizobium leguminosarum [An 1999]
- 3.5 mM-1 s-1 for malonate (pH 7.0, 30°C, mutant enzyme K170M); Rhizobium leguminosarum [An 1999]
- 384 mM-1 s-1 for ATP (pH 7.0, 30°C, wild-type enzyme, cosubstrate: malonate); Rhizobium leguminosarum [An 1999]
- 407 mM-1 s-1 for CoA (pH 7.0, 30°C, wild-type enzyme, cosubstrate: methylmalonate); Rhizobium leguminosarum [An 1999]
- 43 mM-1 s-1 for CoA (pH 7.0, 30°C, mutant enzyme R168G/K170M, cosubstrate: malonate); Rhizobium leguminosarum [An 1999]
- 456 mM-1 s-1 for CoA (pH 7.0, 30°C, wild-type enzyme, cosubstrate: malonate); Rhizobium leguminosarum [An 1999]
- 52 mM-1 s-1 for ATP (pH 7.0, 30°C, mutant enzyme R168G, cosubstrate: methylmalonate); Rhizobium leguminosarum [An 1999]
- 6.4 mM-1 s-1 for ATP (pH 7.0, 30°C, mutant enzyme H206L, cosubstrate: malonate); Rhizobium leguminosarum [An 1999]
- 7.2 mM-1 s-1 for methylmalonate (pH 7.0, 30°C, wild-type enzyme); Rhizobium leguminosarum [An 1999]
- 71 mM-1 s-1 for CoA (pH 7.0, 30°C, mutant enzyme H206L, cosubstrate: malonate); Rhizobium leguminosarum [An 1999]
- 72 mM-1 s-1 for CoA (pH 7.0, 30°C, mutant enzyme K170M, cosubstrate: methylmalonate); Rhizobium leguminosarum [An 1999]
- 8.3 mM-1 s-1 for ATP (pH 7.0, 30°C, mutant enzyme K170M, cosubstrate: methylmalonate); Rhizobium leguminosarum [An 1999]
- 91 mM-1 s-1 for malonate (pH 7.0, 30°C, wild-type enzyme); Rhizobium leguminosarum [An 1999]
- 98 mM-1 s-1 for CoA (pH 7.0, 30°C, mutant enzyme R168G, cosubstrate: malonate); Rhizobium leguminosarum [An 1999]

Specific activity:
- 22.77 µmol/min/mg (pH 8.4, 30°C); Bradyrhizobium japonicum [Kim 1991a]
- 35.46 µmol/min/mg (pH and temperature not specified in the publication); Rhizobium leguminosarum [An 1998]

Function:
- malfunction (aae13 null mutants grow poorly and accumulated malonic and succinic acids); Arabidopsis thaliana [Chen 2011]
- malfunction (loss of ACSF3 perturbs mitochondrial metabolism. Impaired mitochondrial malonate metabolism affects cellular energy status and impairs de novo lipogenesis); Homo sapiens [Bowman 2017]
- metabolism (a major role for ACSF3 is to provide a metabolic pathway for the clearance of malonate by the generation of malonyl-CoA, which can then be decarboxylated to acetyl-CoA by malonyl-CoA decarboxylase. Additionally, ACSF3-derived malonyl-CoA can be used to malonylate lysine residues on proteins within the matrix of mitochondria, possibly adding another regulatory layer to post-translational control of mitochondrial metabolism); Homo sapiens [Bowman 2019]
- metabolism (overexpression of a malonyl-CoA synthetase leads to significant increase in both lipid and polyketide accumulation. AAE13 expression increases lipid accumulation. Overexpression of AAE13 leads to significant increases in resveratrol accumulation. Overexpression of AAE13 suppresses the TCA cycle in transgenic yeast); Arabidopsis thaliana [Wang 2014]
- metabolism (the enzyme is not inducible); Bradyrhizobium japonicum [Kim 1991a]
- metabolism (the enzyme plays a key role in malonate metabolism); Rhizobium leguminosarum [An 1999]
- physiological function (AAE13 is required to metabolize free malonate and prevent its accumulation to levels that are toxic to cell metabolism and plant growth); Arabidopsis thaliana [Chen 2011]
- physiological function (ACSF3 is involved in the formation of the malonyl-ACP moieties required as substrates for the mitochondrial de novo fatty acid synthesis pathway); Homo sapiens [Witkowski 2011]
- physiological function (essential role for the enzyme (ACSF3) in dictating the metabolic fate of mitochondrial malonate and malonyl-CoA in mammalian metabolism. ACSF3 is required for the metabolism and therefore detoxification of malonate, ACSF3-derived malonyl-CoA is specifically required for lysine malonylation of mitochondrial proteins); Homo sapiens [Bowman 2017]
- physiological function (whereas the cytosolic AAE13 protein is not essential, due to the presence of a redundant malonyl-CoA generating system provided by a cytosolic acetyl-CoA carboxylase, the mitochondrial AAE13 protein is essential for plant growth); Arabidopsis thaliana [Guan 2016]

Localisation:
- cytosol; Arabidopsis thaliana [Guan 2016]
- mitochondrion; Homo sapiens, Pisum sativum, Mus musculus, Arabidopsis thaliana [Bowman 2019, Bowman 2017, Gueguen 2000, Witkowski 2011, Chen 2011, Guan 2016]
- mitochondrion (human ACSF3 is located exclusively in mitochondria); Homo sapiens [Witkowski 2011]

Source tissue:
- blood (high expression); Homo sapiens [Chen 2011]
- bone; Homo sapiens [Chen 2011]
- bone marrow; Homo sapiens [Chen 2011]
- brain; Homo sapiens [Chen 2011]
- brown adipose tissue (highest levels is found in brown adipose tissue, kidney, and liver); Mus musculus [Witkowski 2011]
- connective tissue; Homo sapiens [Chen 2011]
- eye; Homo sapiens [Chen 2011]
- HEK-293T cell; Homo sapiens [Bowman 2017]
- intestine; Homo sapiens [Chen 2011]
- kidney; Homo sapiens [Chen 2011]
- kidney (highest levels is found in brown adipose tissue, kidney, and liver); Mus musculus [Witkowski 2011]
- leaf; Pisum sativum [Gueguen 2000]
- liver; Homo sapiens [Chen 2011]
- liver (highest levels is found in brown adipose tissue, kidney, and liver); Mus musculus [Witkowski 2011]
- lung; Homo sapiens [Chen 2011]
- lymph (high expression); Homo sapiens [Chen 2011]
- lymph node (high expression); Homo sapiens [Chen 2011]
- mammary gland; Homo sapiens [Chen 2011]
- mouth; Homo sapiens [Chen 2011]
- nerve; Homo sapiens [Chen 2011]
- placenta; Homo sapiens [Chen 2011]
- spleen; Homo sapiens [Chen 2011]
- testis; Homo sapiens [Chen 2011]
- thymus (high expression); Homo sapiens [Chen 2011]
- tonsil (high expression); Homo sapiens [Chen 2011]
- uterus; Homo sapiens [Chen 2011]

Variants:
- H206L (kcat value for malonyl-CoA formation is reduced 40fold); Rhizobium leguminosarum [An 1999]
- K170M (kcat value for malonyl-CoA formation is reduced 2.2fold); Rhizobium leguminosarum [An 1999]
- K170M (mutant enzyme retains 35% of its activity); Rhizobium leguminosarum [Jung 2000]
- R168G (kcat value for malonyl-CoA formation is reduced 1.7fold. The mutant enzyme shows slightly higher methyl malonyl-CoA synthetase activity than the wild type); Rhizobium leguminosarum [An 1999]
- R168G (mutation reduces 63% of enzyme activity); Rhizobium leguminosarum [Jung 2000]
- R168G/K170M (kcat value for malonyl-CoA formation is reduced 6.1fold); Rhizobium leguminosarum [An 1999]
- R168G/K170M (the mutant enzyme retains 12% of its activity); Rhizobium leguminosarum [Jung 2000]
- R354A (the mutant enzyme is completely devoid of malonyl-CoA synthetase activity, although the Ala354 mutant retains the same very low activity toward acetate that is observed with the wild-type enzyme); Homo sapiens [Witkowski 2011]
- R354L (the mutant enzyme is completely devoid of malonyl-CoA synthetase activity); Homo sapiens [Witkowski 2011]

Subunits:
- x * 54612, calculated from sequence; Rhizobium leguminosarum [An 1998]
- monomer (1 * 58000, SDS-PAGE); Bradyrhizobium japonicum [Kim 1991a]

Molecular weight:
- 54612 Da (calculated from sequence); Rhizobium leguminosarum [An 1998]
- 58000 Da (gel filtration); Bradyrhizobium japonicum [Kim 1991a]
- 60062 Da (calculated from sequence); Arabidopsis thaliana [Chen 2011]
- 64130 Da (calculated from sequence); Homo sapiens [Chen 2011]
- 64940 Da (calculated from sequence); Homo sapiens [Witkowski 2011]
- 80000 Da (SDS-PAGE); Rhizobium leguminosarum [An 1999]

pH optimum:
- 6.5-8; Arabidopsis thaliana [Chen 2011]
- 7.9; Bradyrhizobium japonicum [Kim 1991a]

pI:
- 5.95 (calculated from sequence); Arabidopsis thaliana [Chen 2011]
- 7.3 (isoelectric focusing); Bradyrhizobium japonicum [Kim 1991a]
- 8.37 (calculated from sequence); Homo sapiens [Chen 2011]

Thermal stability:
- 50 °C (the enzyme loses 80% of activity within 30 min. When ATP and malonate are added to the enzyme solution, activity loss is reduced down to 50%); Bradyrhizobium japonicum [Kim 1991a]

Storage:
- 4°C, purified enzyme in 20 mM-phosphate buffer (pH 6.9), 15% glycerol, no detectable loss of activity after several months; Bradyrhizobium japonicum [Kim 1991a]

Cloning:
- expression in Escherichia coli; Rhizobium leguminosarum, Homo sapiens, Arabidopsis thaliana [An 1999, An 1998, Witkowski 2011, Chen 2011]
- overexpression in Saccharomyces cerevisiae; Arabidopsis thaliana [Wang 2014]

Names used:
- AAE13; Arabidopsis thaliana [Wang 2014, Chen 2011, Guan 2016]
- ACSF3; Homo sapiens, Mus musculus [Bowman 2019, Bowman 2017, Witkowski 2011, Chen 2011]
- Acyl Activating Enzyme13; Arabidopsis thaliana [Chen 2011]
- At3g16170; Arabidopsis thaliana [Wang 2014, Chen 2011, Guan 2016]
- malonyl-CoA synthetase; Homo sapiens, Arabidopsis thaliana, Bradyrhizobium japonicum, Rhizobium leguminosarum, Pseudomonas fluorescens [Bowman 2019, Wang 2014, Kim 1991a, Kim 1994, An 1999, Bowman 2017, An 1998, Kim 1991b]
- matB; Rhizobium leguminosarum [An 1999, An 1998]
- MCS; Rhizobium leguminosarum [Jung 2000]

References:
[Bowman 2019] Bowman, C.E.; Wolfgang, M.J. Role of the malonyl-CoA synthetase ACSF3 in mitochondrial metabolism (2019), Adv. Biol. Regul., 71, 34-40 .
[Wang 2014] Wang, Y.; Chen, H.; Yu, O. A plant malonyl-CoA synthetase enhances lipid content and polyketide yield in yeast cells (2014), Appl. Microbiol. Biotechnol., 98, 5435-5447 .
[Kim 1991a] Kim, Y.S.; Chae, H.Z. Purification and properties of malonyl-CoA synthetase from Rhizobium japonicum (1991), Biochem. J., 273, 511-516 .
[Kim 1994] Kim, Y.S.; Kang, S.W. Steady-state kinetics of malonyl-CoA synthetase from Bradyrhizobium japonicum and evidence for malonyl-AMP formation in the reaction (1994), Biochem. J., 297, 327-333 .
[An 1999] An, J.H.; Lee, G.Y.; Jung, J.W.; Lee, W.; Kim, Y.S. Identification of residues essential for a two-step reaction by malonyl-CoA synthetase from Rhizobium trifolii (1999), Biochem. J., 344, 159-166 .
[Bowman 2017] Bowman, C.E.; Rodriguez, S.; Selen Alpergin, E.S.; Acoba, M.G.; Zhao, L.; Hartung, T.; Claypool, S.M.; Watkins, P.A.; Wolfgang, M.J. The mammalian malonyl-CoA synthetase ACSF3 is required for mitochondrial protein malonylation and metabolic efficiency (2017), Cell Chem. Biol., 24, 673-684.e4 .
[An 1998] An, J.H.; Kim, Y.S. A gene cluster encoding malonyl-CoA decarboxylase (MatA), malonyl-CoA synthetase (MatB) and a putative dicarboxylate carrier protein (MatC) in Rhizobium trifolii--cloning, sequencing, and expression of the enzymes in Escherichia coli (1998), Eur. J. Biochem., 257, 395-402 .
[Gueguen 2000] Gueguen, V.; Macherel, D.; Jaquinod, M.; Douce, R.; Bourguignon, J. Fatty acid and lipoic acid biosynthesis in higher plant mitochondria (2000), J. Biol. Chem., 275, 5016-5025 .
[Witkowski 2011] Witkowski, A.; Thweatt, J.; Smith, S. Mammalian ACSF3 protein is a malonyl-CoA synthetase that supplies the chain extender units for mitochondrial fatty acid synthesis (2011), J. Biol. Chem., 286, 33729-33736 .
[Kim 1991b] Kim, Y.S.; Kim, Y.I.; Bang, S.K. Chemical modification of Pseudomonas fluorescens malonyl-CoA synthetase by diethylpyrocarbonate kinetic evidence for an essential histidyl residue on alpha subunit (1991), J. Protein Chem., 10, 407-413 .
[Chen 2011] Chen, H.; Kim, H.U.; Weng, H.; Browse, J. Malonyl-CoA synthetase, encoded by ACYL ACTIVATING ENZYME13, is essential for growth and development of Arabidopsis (2011), Plant Cell, 23, 2247-2262 .
[Guan 2016] Guan, X.; Nikolau, B.J. AAE13 encodes a dual-localized malonyl-CoA synthetase that is crucial for mitochondrial fatty acid biosynthesis (2016), Plant J., 85, 581-593 .
[Jung 2000] Jung, J.W.; An, J.H.; Na, K.B.; Kim, Y.S.; Lee, W. The active site and substrates binding mode of malonyl-CoA synthetase determined by transferred nuclear Overhauser effect spectroscopy, site-directed mutagenesis, and comparative modeling studies (2000), Protein Sci., 9, 1294-1303 .